SPIKE map: MYO3A Interacting Proteins in the Auditory System

Organism: Homo sapiens

Data mass spectrometry analysis was combined into HearSpike. While most of the inserted interacting proteins are new in the inner ear, some of them are known to interact in other pathways of the auditory system. Espin, which is known to interact with myosin XVa, connects myosin IIIa to the myosin VIIa protein complex. Fus, which is confirmed to interact with myosin VI, connects myosin IIIa to the BCL2 protein network in the inner ear and dynactin involves myosin IIIa through the caspases protein pathway to the BCL2 protein network. The HEarSpike localizes myosin IIIa in the center of protein-protein interactions that suggesting possible participation of the myo3a protein in stereocilia organization and normal function of its associated mechanoelectrical transduction machinery.

Compartments: SPIKE_cell

Species
- Active_CALM2: GeneID 805
- Active_PTPN11: GeneID 5781
- Active_CALM1: GeneID 801
- Active_HDAC3: GeneID 8841
- Active_GLRX: GeneID 2745
- Active_USH1G: GeneID 124590
- Active_GIPC1: GeneID 10755
- Active_EPCAM: GeneID 4072
- Active_PCDH15: GeneID 65217
- Active_CLRN1: GeneID 7401
- Active_CREBBP: GeneID 1387
- Active_MPDZ: GeneID 8777
- Active_DFNB31: GeneID 25861
- Active_USH2A: GeneID 7399
- Active_MYH14: GeneID 79784
- Active_CFTR: GeneID 1080
- Active_BAX: GeneID 581
- Active_ATOH1: GeneID 474
- Active_GFAP: GeneID 2670
- Active_GFI1: GeneID 2672
- Active_CREB1: GeneID 1385
- Active_AKT1: GeneID 207
- Active_CASP3: GeneID 836
- Active_LHX3: GeneID 8022
- Active_VEZT: GeneID 55591
- Active_MYO15A: GeneID 51168
- Active_MEN1: GeneID 4221
- Active_MYO6: GeneID 4646
- Active_MYO3A: GeneID 53904
- Active_MIR19A: GeneID 406979
- Active_MYO7A: GeneID 4647
- Active_NFKB1: GeneID 4790
- Active_DAPK1: GeneID 1612
- Active_MYC: GeneID 4609
- Active_DAB2: GeneID 1601
- Active_MIR21: GeneID 406991
- Active_EGR1: GeneID 1958
- Active_ACTA1: GeneID 58
- Active_GSN: GeneID 2934
- Active_CDH23: GeneID 64072
- Active_RELA: GeneID 5970
- Active_CDKN1C: GeneID 1028
- Active_MIR214: GeneID 406996
- Active_CDKN1A: GeneID 1026
- Active_POU4F3: GeneID 5459
- Active_NOLC1: GeneID 9221
- Active_MYO1C: GeneID 4641
- Active_MAGI1: GeneID 9223
- Active_USH1C: GeneID 10083
- Active_GAPDH: GeneID 2597
- Active_BDNF: GeneID 627
- Active_SMAD5: GeneID 4090
- Active_ESPN: GeneID 83715
- Active_GPR98: GeneID 84059
- Active_NTF3: GeneID 4908
- Active_MAP2: GeneID 4133
- Active_FUS: GeneID 2521
- Active_PTEN: GeneID 5728
- Active_BCL2: GeneID 596
- Active_TERT: GeneID 7015
- Active_SPRY2: GeneID 10253
- Active_CAMK2A: GeneID 815
- Active_SPRY1: GeneID 10252
- Active_BCL2L1: GeneID 598
- Active_PROX1: GeneID 5629
- Active_GFI1B: GeneID 8328
- Active_SP1: GeneID 6667
- Active_TP53: GeneID 7157
- Active_CAD: GeneID 790
- Active_G6PD: GeneID 2539
- Active_HCN2: GeneID 610
- Active_DCTN1: GeneID 1639
- Active_ATF4: GeneID 468
- Active_HCN4: GeneID 10021
- Active_MYH9: GeneID 4627
- Active_HDAC1: GeneID 3065
- Active_HDAC2: GeneID 3066
- Active_MYH10: GeneID 4628
- Active_RELB: GeneID 5971
- Active_REL: GeneID 5966
- Active_MYOZ2: GeneID 51778
- Active_MYO1D: GeneID 4642
- Active_MYO5A: GeneID 4644
- Active_MYO19: GeneID 80179
- Active_MYO1E: GeneID 4643
- Active_MYOT: GeneID 9499
- Active_MYOM1: GeneID 8736
- Active_MYOM2: GeneID 9172
- Active_MYO1F: GeneID 4542
- Active_MYO5C: GeneID 55930
- Active_MYOZ1: GeneID 58529
- Active_MYO9A: GeneID 4649
- Active_MYO9B: GeneID 4650
- Active_MYO10: GeneID 4651
- Active_MYO5B: GeneID 4645
- Active_MYO7B: GeneID 4648
- Active_MYOG: GeneID 4656
- Active_MYOD1: GeneID 4654
- Active_MYOC: GeneID 4653
- Active_MYO16: GeneID 23026
- Active_MYO3B: GeneID 140469
- Active_MYOCD: GeneID 93649
- Active_MYOZ3: GeneID 91977
- Active_MYO1A: GeneID 4640
- Active_MYO1B: GeneID 4430
- Active_MYO18A: GeneID 399687
- Active_MYO1H: GeneID 283446
- Active_MYO1G: GeneID 64005
- Active_MYO18B: GeneID 84700
- Active_MYOM3: GeneID 127294
- Active_GPR1: GeneID 2825
- Active_GPER: GeneID 2852
- Active_MAPK1: GeneID 5594
- Active_MAPK3: GeneID 5595
- Active_MAPK4: GeneID 5596
- Active_MAPK6: GeneID 5597
- Active_MAPK7: GeneID 5598
- Active_MIR133A1: GeneID 406922
- Active_MIR133A2: GeneID 406923
- Active_MIR133B: GeneID 442890
- Active_MIR1-1: symbol Active_MIR1_1; GeneID 406904
- Active_MIR1-2: symbol Active_MIR1_2; GeneID 406905
- Active_ACTA2: GeneID 59
- Active_ACTBL2: GeneID 345651
- Active_ACTC1: GeneID 70
- Active_ACTG1: GeneID 71
- Active_ACTG2: GeneID 72
- stress fiber formation: symbol stress_fibers; fixed
- Double stranded DNA: symbol dsDNA; fixed
- cytosk. stability: symbol cytosk_stability; fixed
- Cell rounding and detachment: symbol cell_detachment; fixed
- Active_myosin II: symbol Active_myosin_II; GeneID WSC:F-000021
- Active_Nuclear factor kappa-B: symbol Active_NFkB; GeneID TAU:F-000005
- Active_Class I phosphoinositide-3-kinase: symbol Active_PI3K
- Active_protein kinase, cAMP-dependent: symbol Active_PKA__PRKAR1A_PRKACA__
- Active_filamentous actin: symbol Active_f_actin
- Active_Caseine Kinase 2: symbol Active_CK2
- NFkB subunit II: symbol NFkB_sub_II; GeneID 5970; GeneID 5971; GeneID 5966
- Myosin: symbol Myo; GeneID 51778; GeneID 4642; GeneID 4644; GeneID 80179; GeneID 4643; GeneID 9499; GeneID 8736; GeneID 9172
- G protein-coupled receptors (GPCRs): symbol GPCR; GeneID 25861; GeneID 2825; GeneID 2852
- myosin II heavy chain nonmuscle: symbol MHC__nonmuscle_; GeneID 4627; GeneID 4628; GeneID 79784
- ERK - MAPKs: symbol ERK; GeneID 5594; GeneID 5595; GeneID 5596; GeneID 5597; GeneID 5598
- mir_133: GeneID 406922; GeneID 406923; GeneID 442890
- mir_1: GeneID 406904; GeneID 406905
- Actin: GeneID 58; GeneID 59; GeneID 345651; GeneID 70; GeneID 71; GeneID 72
- NonActive_Class I phosphoinositide-3-kinase: symbol NonActive_PI3K
- NonActive_AKT1: GeneID 207
- NonActive_TERT: GeneID 7015
- NonActive_CREB1: GeneID 1385
- NonActive_SPRY2: GeneID 10253
- NonActive_PTEN: GeneID 5728
- NonActive_ACTA1: GeneID 58
- NonActive_PCDH15: GeneID 65217
- NonActive_MYO7A: GeneID 4647
- NonActive_GSN: GeneID 2934
- NonActive_RELA: GeneID 5970
- NonActive_DFNB31: GeneID 25861
- NonActive_Caseine Kinase 2: symbol NonActive_CK2
- NonActive_GAPDH: GeneID 2597
- NonActive_SP1: GeneID 6667
- NonActive_Nuclear factor kappa-B: symbol NonActive_NFkB; GeneID TAU:F-000005
- NonActive_BCL2L1: GeneID 598
- NonActive_BCL2: GeneID 596
- NonActive_VEZT: GeneID 55591
- NonActive_USH2A: GeneID 7399
- NonActive_DAPK1: GeneID 1612
- NonActive_SPRY1: GeneID 10252
- NonActive_MYO15A: GeneID 51168
- NonActive_myosin II: symbol NonActive_myosin_II; GeneID WSC:F-000021
- NonActive_filamentous actin: symbol NonActive_f_actin
- NonActive_HDAC3: GeneID 8841
- NonActive_HCN4: GeneID 10021
- NonActive_HCN2: GeneID 610
- NonActive_BDNF: GeneID 627
- NonActive_G6PD: GeneID 2539
- NonActive_CAD: GeneID 790
- NonActive_NFKB1: GeneID 4790
- mRNA_PTEN: GeneID 5728
- mRNA_TERT: GeneID 7015
- mRNA_BDNF: GeneID 627
- mRNA_POU4F3: GeneID 5459
- mRNA_GFI1: GeneID 2672
- mRNA_CDKN1C: GeneID 1028
- mRNA_ATOH1: GeneID 474
- mRNA_BAX: GeneID 581
- mRNA_CDKN1A: GeneID 1026
- mRNA_NTF3: GeneID 4908
- mRNA_LHX3: GeneID 8022
- mRNA_NFKB1: GeneID 4790
- mRNA_FUS: GeneID 2521

Reactions
1. myosin II_containment: (nothing) => Active_myosin II
2. Nuclear factor kappa-B_containment: (nothing) => Active_Nuclear factor kappa-B
3. Class I phosphoinositide-3-kinase_containment: (nothing) => Active_Class I phosphoinositide-3-kinase
4. protein kinase, cAMP-dependent_containment: (nothing) => Active_protein kinase, cAMP-dependent
5. filamentous actin_containment: (nothing) => Active_filamentous actin
6. Caseine Kinase 2_containment: (nothing) => Active_Caseine Kinase 2
7. Regulation_of_PTEN_on_PI3K_using_Physical Interaction (conformational transition): NonActive_Class I phosphoinositide-3-kinase => Active_Class I phosphoinositide-3-kinase
   inhibitor: Active_PTEN
8. Regulation_of_PTEN_on_AKT1_using_Indirect: NonActive_AKT1 => Active_AKT1
   inhibitor: Active_PTEN
9. Regulation_of_PTPN11_on_TERT_using_Dephosphorylation (dephosphorylation): NonActive_TERT => Active_TERT
   catalyst: Active_PTPN11
10. Regulation_of_AKT1_on_CREB1_using_Phosphorylation (phosphorylation): NonActive_CREB1 => Active_CREB1
   catalyst: Active_AKT1
11. Regulation_of_MIR21_on_SPRY2_using_N/A: NonActive_SPRY2 => Active_SPRY2
   inhibitor: Active_MIR21
12. Regulation_of_MIR214_on_PTEN_using_N/A: NonActive_PTEN => Active_PTEN
   inhibitor: Active_MIR214
13. Regulation_of_GLRX_on_ACTA1_using_S-glutathionylation: NonActive_ACTA1 => Active_ACTA1
   catalyst: Active_GLRX
14. Regulation_of_MYO7A_on_PCDH15_using_Physical Interaction (conformational transition): NonActive_PCDH15 => Active_PCDH15
   catalyst: Active_MYO7A
15. Regulation_of_PCDH15_on_MYO7A_using_Physical Interaction (conformational transition): NonActive_MYO7A => Active_MYO7A
   catalyst: Active_PCDH15
16. Regulation_of_CK2_on_CREB1_using_Phosphorylation (phosphorylation): NonActive_CREB1 => Active_CREB1
   inhibitor: Active_Caseine Kinase 2
17. Regulation_of_MIR21_on_PTEN_using_N/A: NonActive_PTEN => Active_PTEN
   inhibitor: Active_MIR21
18. Regulation_of_CASP3_on_GSN_using_Proteolytic Processing (degradation): NonActive_GSN => Active_GSN
   catalyst: Active_CASP3
19. Regulation_of_MIR19A_on_PTEN_using_N/A: NonActive_PTEN => Active_PTEN
   inhibitor: Active_MIR19A
20. Regulation_of_PKA (PRKAR1A-PRKACA )_on_RELA_using_Phosphorylation (phosphorylation): NonActive_RELA => Active_RELA
   catalyst: Active_protein kinase, cAMP-dependent
21. Regulation_of_MYO15A_on_DFNB31_using_Physical Interaction (conformational transition): NonActive_DFNB31 => Active_DFNB31
   catalyst: Active_MYO15A
22. Regulation_of_NOLC1_on_CK2_using_Physical Interaction (conformational transition): NonActive_Caseine Kinase 2 => Active_Caseine Kinase 2
   inhibitor: Active_NOLC1
23. Regulation_of_AKT1_on_TERT_using_Phosphorylation (phosphorylation): NonActive_TERT => Active_TERT
   catalyst: Active_AKT1
24. Regulation_of_GLRX_on_GAPDH_using_S-glutathionylation: NonActive_GAPDH => Active_GAPDH
   inhibitor: Active_GLRX
25. Regulation_of_PTEN_on_SP1_using_Dephosphorylation (dephosphorylation): NonActive_SP1 => Active_SP1
   inhibitor: Active_PTEN
26. Regulation_of_RELA_on_PTEN_using_Indirect: NonActive_PTEN => Active_PTEN
   inhibitor: Active_RELA
27. Regulation_of_PTEN_on_NFkB_using_Indirect: NonActive_Nuclear factor kappa-B => Active_Nuclear factor kappa-B
   inhibitor: Active_PTEN
28. Regulation_of_FUS_on_BCL2L1_using_Other: NonActive_BCL2L1 => Active_BCL2L1
   inhibitor: Active_FUS
29. Regulation_of_myosin II_on_stress fibers_using_Indirect: stress fiber formation => stress fiber formation
   catalyst: Active_myosin II
30. Regulation_of_FUS_on_BCL2_using_Other: NonActive_BCL2 => Active_BCL2
   inhibitor: Active_FUS
31. Regulation_of_GSN_on_cytosk. stability_using_Other: cytosk. stability => cytosk. stability
   catalyst: Active_GSN
32. Regulation_of_GPR98_on_DFNB31_using_Other: NonActive_DFNB31 => Active_DFNB31
   catalyst: Active_GPR98
33. Regulation_of_GPR98_on_VEZT_using_Other: NonActive_VEZT => Active_VEZT
   catalyst: Active_GPR98
34. Regulation_of_GPR98_on_USH2A_using_Other: NonActive_USH2A => Active_USH2A
   catalyst: Active_GPR98
35. Regulation_of_CALM1_on_DAPK1_using_Physical Interaction (conformational transition): NonActive_DAPK1 => Active_DAPK1
   catalyst: Active_CALM1
36. Regulation_of_MIR21_on_SPRY1_using_N/A: NonActive_SPRY1 => Active_SPRY1
   inhibitor: Active_MIR21
37. Regulation_of_ESPN_on_MYO15A_using_N/A: NonActive_MYO15A => Active_MYO15A
   catalyst: Active_ESPN
38. Regulation_of_f-actin_on_myosin II_using_Other: NonActive_myosin II => Active_myosin II
   catalyst: Active_filamentous actin
39. Regulation_of_GSN_on_f-actin_using_Other: NonActive_filamentous actin => Active_filamentous actin
   catalyst: Active_GSN
40. Regulation_of_f-actin_on_cell detachment_using_Other: Cell rounding and detachment => Cell rounding and detachment
   catalyst: Active_filamentous actin
41. Regulation_of_f-actin_on_cytosk. stability_using_Other: cytosk. stability => cytosk. stability
   catalyst: Active_filamentous actin
42. Regulation_of_CK2_on_HDAC3_using_Phosphorylation (phosphorylation): NonActive_HDAC3 => Active_HDAC3
   catalyst: Active_Caseine Kinase 2
43. Regulation_of_HDAC3_on_RELA_using_Deacetylation: NonActive_RELA => Active_RELA
   inhibitor: Active_HDAC3
44. Regulation_of_MIR1-1_on_HCN4_using_N/A: NonActive_HCN4 => Active_HCN4
   inhibitor: Active_MIR1-1
45. Regulation_of_MIR1-2_on_HCN4_using_N/A: NonActive_HCN4 => Active_HCN4
   inhibitor: Active_MIR1-2
46. Regulation_of_MIR133A1_on_HCN2_using_N/A: NonActive_HCN2 => Active_HCN2
   inhibitor: Active_MIR133A1
47. Regulation_of_MIR133A2_on_HCN2_using_N/A: NonActive_HCN2 => Active_HCN2
   inhibitor: Active_MIR133A2
48. Regulation_of_MIR133B_on_HCN2_using_N/A: NonActive_HCN2 => Active_HCN2
   inhibitor: Active_MIR133B
49. Regulation_of_MIR1-1_on_BDNF_using_N/A: NonActive_BDNF => Active_BDNF
   inhibitor: Active_MIR1-1
50. Regulation_of_MIR1-2_on_BDNF_using_N/A: NonActive_BDNF => Active_BDNF
   inhibitor: Active_MIR1-2
51. Regulation_of_MIR1-1_on_HCN2_using_N/A: NonActive_HCN2 => Active_HCN2
   inhibitor: Active_MIR1-1
52. Regulation_of_MIR1-2_on_HCN2_using_N/A: NonActive_HCN2 => Active_HCN2
   inhibitor: Active_MIR1-2
53. Regulation_of_MIR1-1_on_G6PD_using_N/A: NonActive_G6PD => Active_G6PD
   inhibitor: Active_MIR1-1
54. Regulation_of_MIR1-2_on_G6PD_using_N/A: NonActive_G6PD => Active_G6PD
   inhibitor: Active_MIR1-2
55. Regulation_of_MAPK1_on_CAD_using_Phosphorylation (phosphorylation): NonActive_CAD => Active_CAD
   catalyst: Active_MAPK1
56. Regulation_of_MAPK3_on_CAD_using_Phosphorylation (phosphorylation): NonActive_CAD => Active_CAD
   catalyst: Active_MAPK3
57. Regulation_of_MAPK4_on_CAD_using_Phosphorylation (phosphorylation): NonActive_CAD => Active_CAD
   catalyst: Active_MAPK4
58. Regulation_of_MAPK6_on_CAD_using_Phosphorylation (phosphorylation): NonActive_CAD => Active_CAD
   catalyst: Active_MAPK6
59. Regulation_of_MAPK7_on_CAD_using_Phosphorylation (phosphorylation): NonActive_CAD => Active_CAD
   catalyst: Active_MAPK7
60. Regulation_of_MAPK1_on_NFKB1_using_Phosphorylation (phosphorylation)